Reaction: D Leucine (MNXM1093272) + FAD (MNXM1364149) + H2O (WATER) = FADH2 (MNXM1105762) + 4-methyl-2-oxopentanoate (MNXM404) + NH4(+) (MNXM729302)
Not balanced or not checked.

The same reaction in each source database:
- BiGG: 4-Methyl-2-oxopentanoate + Flavin adenine dinucleotide reduced + Ammonium = Flavin adenine dinucleotide oxidized + H2O H2O + D Leucine

Names: D Amino acid dehydrogenase leu D

Source identifiers: BiGG DAAD3
MetaNetX MNXR155464
